MNXR112670: 2,4-dinitrotoluene,NADH:oxygen oxidoreductase (4,5-hydroxylating, nitrite-releasing)

Reaction: nitrite (MNXM107) + 4-methyl-5-nitrocatechol (MNXM6897) + NAD(+) (MNXM8) = NADH (MNXM10) + 2,4-dinitrotoluene (MNXM5441) + O2 (MNXM735438)
Mass and charge balanced.
Compounds:
- nitrite (MNXM107; chebi:16301), NO2, charge -1, SMILES O=N[O-]
- 4-methyl-5-nitrocatechol (MNXM6897; chebi:81666), C7H7NO4, charge 0, SMILES CC1=C([N+](=O)[O-])C=C(O)C(O)=C1
- NAD(+) (MNXM8; chebi:57540), C21H26N7O14P2, charge -1, SMILES NC(=O)C1=CC=C[N+]([C@@H]2O[C@H](COP(=O)([O-])OP(=O)([O-])OC[C@H]3O[C@@H](N4C=NC5=C4N=CN=C5N)[C@H](O)[C@@H]3O)[C@@H](O)[C@H]2O)=C1
- NADH (MNXM10; chebi:57945), C21H27N7O14P2, charge -2, SMILES NC(=O)C1=CN([C@@H]2O[C@H](COP(=O)([O-])OP(=O)([O-])OC[C@H]3O[C@@H](N4C=NC5=C4N=CN=C5N)[C@H](O)[C@@H]3O)[C@@H](O)[C@H]2O)C=CC1
- 2,4-dinitrotoluene (MNXM5441; chebi:920), C7H6N2O4, charge 0, SMILES CC1=CC=C([N+](=O)[O-])C=C1[N+](=O)[O-]
- O2 (MNXM735438; chebi:15379), O2, charge 0, SMILES O=O
EC numbers: 1.14.12.-; 1.14.12.24 (2,4-dinitrotoluene dioxygenase)

The same reaction in each source database:
- KEGG R09233 (2,4-dinitrotoluene,NADH:oxygen oxidoreductase (4,5-hydroxylating, nitrite-releasing)): 2,4-Dinitrotoluene + NADH + Oxygen + H+ <=> 4-Methyl-5-nitrocatechol + NAD+ + Nitrite
- MetaCyc RXN-8820: 2,4-dinitrotoluene + dioxygen + NADH => 4-methyl-5-nitrocatechol + NAD+ + nitrite
- Rhea 46760: 2,4-dinitrotoluene + NADH + O2 = 4-methyl-5-nitrocatechol + nitrite + NAD(+)
- ModelSEED rxn16095 (R09233): NADH + O2 + H+ + 2,4-DNT = NAD + Nitrite + 4-Methyl-5-nitrocatechol
